TJP1 (tight junction protein 1)
Homo sapiens, PhosphoSitePlus regulatory sites

Protein type: Adaptor/scaffold; Motility/polarity/chemotaxis
UniProt: Q07157

Modified sites with a known effect (3):
- S168 phosphorylation: ASRERSLsPRSDRRS | function: molecular association, regulation; intracellular localization | protein binding: ITGA5 (induced) | PMID 19567915
- T770 phosphorylation: KNNHHLFtTTINLNS | domain Guanylate_kin | function: molecular association, regulation | process: cell adhesion, inhibited | protein binding: occludin (disrupted) | note: 15(S)-HETE or 12(S)-HETE (high fat diet) -induced endothelial tight junction (TJ) disruption | PMID 24338688
- T772 phosphorylation: NHHLFTTtINLNSMN | domain Guanylate_kin | function: molecular association, regulation | process: cell adhesion, inhibited | protein binding: occludin (disrupted) | note: 15(S)-HETE or 12(S)-HETE (high fat diet) -induced endothelial tight junction (TJ) disruption | PMID 24338688
